Enzyme class EC 3.13.-.-: Hydrolases > Acting on carbon-sulfur bonds

Members:

- EC 3.13.1.-: Acting on carbon-sulfur bonds
- EC 3.13.2.-: Thioether and trialkylsulfonium hydrolases
